Pathway figure: Model depicting how PPARB/D promotes H-RAS-induced cellular senescence, whereas ER stress attenuates H-RAS-induced cellular senescence
Paper: The Nuclear Receptor Peroxisome Proliferator-activated Receptor-β/δ (PPARβ/δ) Promotes Oncogene-induced Cellular Senescence through Repression of Endoplasmic Reticulum Stress. Bokai Zhu, et al. J Biol Chem. 2014 Jul 18;289(29):20102-20119. PMC4106326, F15
Text mining of the figure suggests these Homo sapiens genes: RASGRP1, PDPK1, MTOR, ILK, MDM2

Caption: Model depicting how PPARβ/δ promotes H-RAS-induced cellular senescence, whereas ER stress attenuates H-RAS-induced cellular senescence. Previous studies showed that PPARβ/δ promotes H-RAS-induced senescence and inhibits cell proliferation by potentiating p-ERK and repressing p-AKT (left and right boxes, respectively) (). H-RAS-induced senescence is promoted by the RAF/MEK/ERK pathway and inhibited by the PI3K/AKT pathway. This collectively leads to increased expression of proteins that mediate senescence including p16, p21, p27, and p53. PPARβ/δ promotes senescence by inhibiting the PI3K/AKT pathway, allowing for increased RAF/MEK/ERK activity. This was previously shown to be mediated by PPARβ/δ-dependent modulation of RASGRP1, PDPK1, and ILK expression (). The present studies extend this model (middle box) by showing that ER stress and ER stress-associated UPR attenuates H-RAS-induced cellular senescence by repressing p-ERK and increasing p-AKT signaling. PPARβ/δ represses ER stress by inhibiting p-AKT/mTOR activity leading to promotion of H-RAS-induced cellular senescence and inhibition of cell proliferation.
